a holo [AprC acyl-carrier protein] (cpd48604) in ModelSEED biochemistry

formula C14H26N3O8PR2S, charge 0; SMILES *[NH2+][C@@H](COP(=O)([O-])OCC(C)(C)[C@@H](O)C(=O)NCCC(=O)NCCS)C(*)=O

MetaCyc AprC-ACP

Formed in:
- 2 NADPH + S-Adenosyl-L-methionine + 2 H+ + Malonyl-CoA + (5S)-5-hydroxy-3,6,6-trimethylhept-2-enoyl-[AprC acyl-carrier protein] + a holo ACP domain within [AprG PKS] <=> 2 NADP + CoA + CO2 + S-Adenosyl-homocysteine + (2S,3S,5S,7S)-3,7-dihydroxy-2,5,8,8-tetramethylnonanoyl-[ACP domain within AprG PKS] + a holo [AprC acyl-carrier protein] (rxn57637)
Consumed in:
- (5S)-5-hydroxy-6,6-dimethyl-3-oxoheptanoyl-[ACPII domain within AprB PKS] + a holo [AprC acyl-carrier protein] <=> (5S)-5-hydroxy-6,6-dimethyl-3-oxoheptanoyl-[AprC acyl-carrier protein] + a holo ACPII domain within [AprB PKS] (rxn57411)